Regulon: FadP regulon
Species: Ralstonia eutropha JMP134
Database: RegPrecise 3
Biological process: Fatty acid degradation
Regulator family: TetR
Regulator locus tag: Reut_A0445
Regulog: FadP - Ralstonia
Regulator type: Transcription factor
Size: 35 genes in 15 operons
Method: comparative genomics reconstruction; positions are relative to the first gene's start codon

Regulated operons:
Operon etfD
  Site: AAGAACGACCGTTCCA at -211 (score 5.1)
  etfD (Reut_A1262): Electron transfer flavoprotein-ubiquinone oxidoreductase (EC 1.5.5.1)
Operon etfB-etfA-acdH2
  Site: TAGTACGATCGTTCGA at -97 (score 5.5)
  etfB (Reut_A2550): Electron transfer flavoprotein, beta subunit
  etfA (Reut_A2549): Electron transfer flavoprotein alpha subunit
  acdH2 (Reut_A2548): Acyl-CoA dehydrogenase (EC 1.3.99.3)
Operon fadP-acdH-acdB-acdA-degV-echH
  Site: CTGAACGACCGTTCTT at -140 (score 4.9)
  fadP (Reut_A0445): Predicted transcriptional regulator for fatty acid degradation FadP, TetR family
  acdH (Reut_A0446): Acyl-CoA dehydrogenase (EC 1.3.99.3)
  acdB (Reut_A0447): Enoyl-CoA hydratase (EC 4.2.1.17) / 3,2-trans-enoyl-CoA isomerase (EC 5.3.3.8) / 3-hydroxyacyl-CoA dehydrogenase (EC 1.1.1.35)
  acdA (Reut_A0448): 3-ketoacyl-CoA thiolase (EC 2.3.1.16) @ Acetyl-CoA acetyltransferase (EC 2.3.1.9)
  degV (Reut_A0449): conserved hypothetical protein, DegV family
  echH (Reut_A0450): Enoyl-CoA hydratase (EC 4.2.1.17)
Operon fadD2
  Site: TAGAACGATCGTTCGG at -73 (score 5.4)
  fadD2 (Reut_A0823): Long-chain-fatty-acid--CoA ligase (EC 6.2.1.3)
Operon RSc1772-h16_A1555-Rsc1773
  Site: TCGAACGACCGTTCAC at 12 (score 5.2)
  RSc1772 (Reut_A1419): Alpha/beta hydrolase fold-3 domain protein
  h16_A1555 (Reut_A1420): conserved hypothetical protein, UPF0065
  Rsc1773 (Reut_A1421): putative 4-hydroxybenzoyl-CoA thioesterase
Operon fadB-pncA-fadA-acdH3
  Site: TTGAACGACCGTGCTA at -203 (score 5.5)
  fadB (Reut_A1405): Enoyl-CoA hydratase (EC 4.2.1.17) / Delta(3)-cis-delta(2)-trans-enoyl-CoA isomerase (EC 5.3.3.8) / 3-hydroxyacyl-CoA dehydrogenase (EC 1.1.1.35) / 3-hydroxybutyryl-CoA epimerase (EC 5.1.2.3)
  pncA (Reut_A1406): Nicotinamidase (EC 3.5.1.19)
  fadA (Reut_A1407): 3-ketoacyl-CoA thiolase (EC 2.3.1.16)
  acdH3 (Reut_A1408): Acyl-CoA dehydrogenase (EC 1.3.99.3)
Operon acsA
  Site: TAGAACGACCGTTCGC at -49 (score 5.4)
  acsA (Reut_A1097): Acetyl-coenzyme A synthetase (EC 6.2.1.1)
Operon nppD
  Site: TCGAACGACCGTTCAT at -58 (score 5.2)
  nppD (Reut_A0268): 2-nitropropane dioxygenase NPD
Operon liuR
  Site: ACGAACGACCGTTCAC at -32 (score 4.9)
  liuR (Reut_A0133): Predicted transcriptional regulator LiuR of leucine degradation pathway, MerR family
Operon Rmet_0145
  Site: TCGAACGACCGTGCTA at -10 (score 5.6)
  Rmet_0145 (Reut_A0190): TesB-like acyl-CoA thioesterase 2
Operon paaH1-paaG4-BPSL1236-BPSL1235
  Site: ACGTACGATCGTGCTA at -43 (score 4.9)
  paaH1 (Reut_A1010): 3-hydroxybutyryl-CoA dehydrogenase, phenylacetic acid degradation
  paaG4 (Reut_A1009): Enoyl-CoA hydratase (EC 4.2.1.17)
  BPSL1236 (Reut_A1008): Putative phosphoglycerate mutase
  BPSL1235 (Reut_A1007): Phosphotransferase enzyme family protein
Operon fadD1
  Site: TCGAACGACCATTCAG at -34 (score 4.7)
  fadD1 (Reut_A2994): Long-chain-fatty-acid--CoA ligase (EC 6.2.1.3)
Operon RSc2046-acdQ-acdP-maoC-echI
  Site: TAGCACGACCGTTCAC at -64 (score 5.2)
  RSc2046 (Reut_A0977): conserved hypothetical protein, DUF1178
  acdQ (Reut_A0978): Acyl-CoA dehydrogenase (EC 1.3.99.-)
  acdP (Reut_A0979): acyl-CoA dehydrogenase domain protein
  maoC (Reut_A0980): Putative (R)-specific enoyl-CoA hydratase, MaoC- like
  echI (Reut_A0981): MaoC domain protein dehydratase
Operon bktB-RSc1638
  Site: AAGTACGATCGTTCGA at -71 (score 5.1)
  bktB (Reut_A1353): 3-ketoacyl-CoA thiolase (EC 2.3.1.16)
  RSc1638 (Reut_A1354): hypothetical protein
Operon alkK
  Site: TAGAACGGTTGTTCGT at -54 (score 4.7)
  alkK (Reut_A1398): Medium-chain-fatty-acid-CoA ligase
